HOYERAAL-HREIDARSSON SYNDROME
Organism: Homo sapiens
Source: DisGeNet, disease

Members (6):
1. ACD, DKC1, PARN, RTEL1, TERT, TINF2